A biosynthetic gene cluster
Organism: Streptomyces sp. MBT27 (NCBI taxon 1488356)
Biosynthetic class: NRPS, Type I
Locus: CP070373.1, positions 3778087-3837903. Evidence linking the locus to the compound: Correlation of genomic and metabolomic data [doi:10.1038/s41598-022-06736-0]
Annotation: completeness complete, quality high, entry retired (validation failed).

the BGC location was calculated using antismash v7.0

References: doi:10.1038/s41598-022-06736-0

This cluster makes actinomycin L1, actinomycin L2 (MIBiG BGC0002976).

Compounds
actinomycin L1: C69H90N14O17(CH4O)5, 1386.6600 Da; SMILES O=C(C1=CC=C(C)C(O2)=C1N=C(C(C(N[C@H]([C@H](C)OC([C@@H](C(C)C)N(C)C(CN3C)=O)=O)C(N[C@@H](C(C)C)C(N4C[C@@]5(NC(C(C=CC=C6)=C6N5)=O)C[C@@H]4C3=O)=O)=O)=O)=C7N)C2=C(C)C7=O)N[C@@H]8C(N[C@H](C(C)C)C(N9CCC[C@H]9C(N(CC(N([C@@H](C(C)C)C(O[C@@H]8C)=O)C)=O)C)=O)=O)=O; bioactivity: anti-Gram-positive at 4.0 µg/mL; structure evidence: NMR [doi:10.1038/s41598-022-06736-0]
actinomycin L2: C69H90N14O17(CH4O)5, 1386.6600 Da; SMILES O=C(C1=CC=C(C)C(O2)=C1N=C(C(C(N[C@H]([C@H](C)OC([C@@H](C(C)C)N(C)C(CN3C)=O)=O)C(N[C@@H](C(C)C)C(N4C[C@]5(NC(C(C=CC=C6)=C6N5)=O)C[C@@H]4C3=O)=O)=O)=O)=C7N)C2=C(C)C7=O)N[C@@H]8C(N[C@H](C(C)C)C(N9CCC[C@H]9C(N(CC(N([C@@H](C(C)C)C(O[C@@H]8C)=O)C)=O)C)=O)=O)=O; bioactivity: anti-Gram-positive at 8.0 µg/mL; structure evidence: X-ray crystallography [doi:10.1038/s41598-022-06736-0]